SEED subsystem: Choline and Betaine Uptake and Betaine Biosynthesis

A scenario is the conversion of a defined substrate into a defined product. Each reaction list is pooled over the scenarios named above it and their alternative paths, so a single conversion may use only some of its reactions.

Scenario: Choline to Betaine (4 paths)
  H2O + Choline sulfate <=> Sulfate + H+ + Choline (EC 3.1.6.6)
  O2 + Choline => H2O2 + Betaine aldehyde (EC 1.1.3.17)
  H2O + NAD + Betaine aldehyde => NADH + 2 H+ + BET (EC 1.2.1.8)
  H2O + NADP + Betaine aldehyde => NADPH + 2 H+ + BET (EC 1.2.1.8)
  Choline + A <=> Betaine aldehyde + AH2 (EC 1.1.99.1)